Automatic matches of the figure's words to Homo sapiens gene names (unchecked): F2, PFKFB3, HK2, OXCT1, ASNS, GLS, TEC, CPT1A, PHGDH, PSAT1
Automatic matches of the figure's words to Mus musculus gene names (unchecked): F2, Pfkfb3, fa, Hk2, Oxct1, tip, Asns, Gls, Tec, Cpt1a, Phgdh, Psat1

Caption: Metabolism of normal and tumor ECs. Graphical visualization of a normal and a tumor blood vessel with their metabolism. Normal vessels are characterized by a tightly adherent monolayer of ECs, intact basement membrane and rich pericyte coverage. Tumor vessels are lined by disorganized and structurally abnormal ECs and have a disturbed basement membrane with poor pericyte coverage, which leads to perturbed blood flow (shear stress) and allows cancer cells to enter the bloodstream. (a) Schematic representation of the main metabolic pathways in activated normal ECs (NECs). NECs are characterized by a high glycolytic flux, and use the oxidative pentose phosphate pathway (oxPPP), serine synthesis pathway and glutamine metabolism for nucleotide and biomass production. Acetyl-CoA derived from fatty acid oxidation (FAO) contributes to sustaining the TCA cycle (in conjunction with anaplerotic substrates) for deoxynucleotide (dNTP) synthesis during stalk cell proliferation. NECs retain functional mitochondria and OXPHOS, though minimally for ATP synthesis; instead, mitochondrial complex III is essential for EC proliferation and is critical for the maintenance of the NAD+/NADH ratio. In lymphatic ECs (LECs), the ketone-body oxidation pathway (KBO) generates acetyl-CoA which enters the tricarboxylic acid (TCA) cycle. (b) Quiescent ECs (QECs) display a lower rate of glycolysis, OXPHOS, fatty acid and nucleotide synthesis, and serine metabolism. They however increase FAO and oxPPP levels to regenerate NAPDH in order to maintain redox homeostasis and vascular barrier integrity. (c) Tumor ECs (TECs) are hyperglycolytic and have increased activity of the oxPPP, serine synthesis pathway, glutamine metabolism and FAO to sustain TEC proliferation. TECs can use glycogen as an alternative energy source and survive in nutrient-deprivation environments. In the figure, the arrow thickness represents the activity of the different metabolic pathways. (d) Activity of the selected pathways in activated NECs compared to TECs. Color code: the deeper the red, the higher the activity level of the metabolic pathway. Abbreviations: NEC, normal endothelial cell; GP, glycogen phosphorylase; HK2, hexokinase-2; G6P, glucose-6-phosphate; F6P, fructose 6-phosphate; F2,6BP, fructose 2,6-bisphosphate; PFKFB3, phosphofructokinase-2/fructose-2,6-bisphosphatase 3; G3P, glycerate 3-phosphate; 3PG, 3-phosphoglycerate; PEP, phosphoenolpyruvate; PKM2, pyruvate kinase M2; Pyr, pyruvate; G6PDH, glucose-6-phosphate dehydrogenase; R5P, ribose-5-phosphate; oxPPP, oxidative pentose phosphate pathway; PHGDH, phosphoglycerate dehydrogenase; Ser, serine; SSP, serine synthesis pathway; PSAT1, phosphoserine aminotransferase; KBO, ketone-body oxidation pathway; OXCT1, 3-oxoacid CoA-transferase 1; Gln, glutamine; GLS, glutaminase; Glu, glutamate; Asn, asparagine; ASNS, asparagine synthetase; FA, fatty acid; CPT1A, carnitine palmitoyltransferase 1A; FAO, fatty acid oxidation; TCA, tricarboxylic acid cycle; OXPHOS, oxidative phosphorylation; QEC, quiescent endothelial cell; TEC, tumor endothelial cell.
Paper: Metabolic Reprogramming in Tumor Endothelial Cells. Melissa García-Caballero, et al. Int J Mol Sci. 2022 Oct;23(19):11052. PMC9570383, F2
Pathway figure: Metabolic Reprogramming in Tumor Endothelial Cells
